Curated chemical-gene interactions, Comparative Toxicogenomics Database
Organism: Homo sapiens

The compound results in decreased expression of mRNA:
- COX4I1, COX8A, IDH3A, PPARA (PMID 30818834)

The compound results in decreased expression of protein:
- ESRRA, PPARGC1A (PMID 19464277)

The compound results in decreased activity of protein:
- ESRRA (PMID 24457025)

Interactions in context:
- manganese(III)-tetrakis(4-benzoic acid)porphyrin inhibits the reaction [[the compound results in increased abundance of Reactive Oxygen Species] which results in increased activity of CASP3 protein] (PMID 19464277)
- [the compound results in increased abundance of Reactive Oxygen Species] which results in increased activity of CASP3 protein (PMID 19464277)
- manganese(III)-tetrakis(4-benzoic acid)porphyrin inhibits the reaction [[the compound results in increased abundance of Reactive Oxygen Species] which results in increased activity of CASP7 protein] (PMID 19464277)
- [the compound results in increased abundance of Reactive Oxygen Species] which results in increased activity of CASP7 protein (PMID 19464277)
- manganese(III)-tetrakis(4-benzoic acid)porphyrin inhibits the reaction [[the compound results in increased abundance of Reactive Oxygen Species] which results in increased activity of CASP8 protein] (PMID 19464277)
- [the compound results in increased abundance of Reactive Oxygen Species] which results in increased activity of CASP8 protein (PMID 19464277)
- manganese(III)-tetrakis(4-benzoic acid)porphyrin inhibits the reaction [[the compound results in increased abundance of Reactive Oxygen Species] which results in increased activity of CASP9 protein] (PMID 19464277)
- [the compound results in increased abundance of Reactive Oxygen Species] which results in increased activity of CASP9 protein (PMID 19464277)
- Acriflavine inhibits the reaction [the compound results in decreased activity of ESRRA protein] (PMID 30818834)
- artemisinin inhibits the reaction [the compound results in decreased activity of ESRRA protein] (PMID 30818834)
- Berberine inhibits the reaction [the compound results in decreased activity of ESRRA protein] (PMID 30818834)
- Bortezomib inhibits the reaction [the compound results in decreased activity of ESRRA protein] (PMID 30818834)
- carfilzomib inhibits the reaction [the compound results in decreased activity of ESRRA protein] (PMID 30818834)
- chlormidazole inhibits the reaction [the compound results in decreased activity of ESRRA protein] (PMID 30818834)
- Decitabine inhibits the reaction [the compound results in decreased activity of ESRRA protein] (PMID 30818834)
- Etoposide inhibits the reaction [the compound results in decreased activity of ESRRA protein] (PMID 30818834)
- fenpyroximate inhibits the reaction [the compound results in decreased activity of ESRRA protein] (PMID 30818834)
- fluoxastrobin inhibits the reaction [the compound results in decreased activity of ESRRA protein] (PMID 30818834)
- kresoxim-methyl inhibits the reaction [the compound results in decreased activity of ESRRA protein] (PMID 30818834)
- metoprine inhibits the reaction [the compound results in decreased activity of ESRRA protein] (PMID 30818834)
- picoxystrobin inhibits the reaction [the compound results in decreased activity of ESRRA protein] (PMID 30818834)
- Proflavine inhibits the reaction [the compound results in decreased activity of ESRRA protein] (PMID 30818834)
- pyrachlostrobin inhibits the reaction [the compound results in decreased activity of ESRRA protein] (PMID 30818834)
- pyridaben inhibits the reaction [the compound results in decreased activity of ESRRA protein] (PMID 30818834)
- Rotenone inhibits the reaction [the compound results in decreased activity of ESRRA protein] (PMID 30818834)
- ST 1481 inhibits the reaction [the compound results in decreased activity of ESRRA protein] (PMID 30818834)
- Topotecan inhibits the reaction [the compound results in decreased activity of ESRRA protein] (PMID 30818834)
- trifloxystrobin inhibits the reaction [the compound results in decreased activity of ESRRA protein] (PMID 30818834)
- Trifluridine inhibits the reaction [the compound results in decreased activity of ESRRA protein] (PMID 30818834)
- Vorinostat inhibits the reaction [the compound results in decreased activity of ESRRA protein] (PMID 30818834)

Effects on cell and tissue processes:
- the compound inhibits the reaction [HDAC6 protein results in increased positive regulation of cell population proliferation], in Bone and Bones, Cell Line, Tumor, Heterografts (PMID 34524571)
- [ricolinostat results in increased response to xenobiotic stimulus] which results in increased susceptibility to the compound, in Bone and Bones, Cell Line, Tumor, Heterografts (PMID 34524571)
- the compound results in increased response to xenobiotic stimulus, in Bone and Bones, Cell Line, Tumor, Heterografts (PMID 34524571)
- [the compound results in increased response to xenobiotic stimulus] which results in increased susceptibility to Doxorubicin, in Bone and Bones, Cell Line, Tumor, Heterografts (PMID 34524571)

Compound: XCT790 (MeSH C488234)
